Wnk4
Rattus norvegicus, iPTMnet

Note: the organism is that of the substrates

Substrates (phosphorylation sites) (1):
- Wnk4 (WNK lysine deficient protein kinase 4): S332 (UniProt); PMID 15883153
